MNXR97211: Fatty acid (dodecanoate) transport via facilitated irreversible diffusion (extracellular to periplasm)

Reaction: dodecanoate [side 1] = dodecanoate [side 2]
Mass and charge balanced. Transport between compartments.
Compounds:
- dodecanoate (MNXM402; chebi:18262), C12H23O2, charge -1, SMILES CCCCCCCCCCCC(=O)[O-]
EC numbers: 4.C.1.1.5

The same reaction in each source database:
- BiGG DDCAtexi (Fatty acid (dodecanoate) transport via facilitated irreversible diffusion (extracellular to periplasm)): Dodecanoate (n-C12:0) [periplasm] = Dodecanoate (n-C12:0) [extracellular]
- BiGG EX_ddca_e (Dodecanoate (n-C12:0) exchange): Dodecanoate (n-C12:0) [model boundary] = Dodecanoate (n-C12:0) [extracellular]
- BiGG FA120tp (Fatty acid peroxisomal transport): Dodecanoate (n-C12:0) [peroxisome] = Dodecanoate (n-C12:0) [cytosol]
- BiGG r2444 (Proposed Fatty Acid Transporter (FAT)): Dodecanoate (n-C12:0) [cytosol] = Dodecanoate (n-C12:0) [extracellular]
- ModelSEED rxn08318 (Fatty acid (dodecanoate) transport via facilitated irreversible diffusion (extracellular to periplasm); DDCAtexi; Fatty acid (dodecanoate) transport via diffusion; Fatty acid (dodecanoate) transport via facilitated irreversible diffusion; Fatty acid permease; fatty acid transport): ddca [inside] = ddca [outside]
- ModelSEED rxn09854 (fatty acid peroxisomal transport; FA120tp; Fatty acid (dodecanoate) transport via diffusion; Fatty acid (dodecanoate) transport via facilitated irreversible diffusion; Fatty acid permease; fatty acid transport): ddca [inside] = ddca [outside]
- ModelSEED rxn13160 (TRANS-RXNAVI-26408.ce.brachyexp.DODECANOATE_DODECANOATE; Fatty acid (dodecanoate) transport via diffusion; Fatty acid (dodecanoate) transport via facilitated irreversible diffusion; Fatty acid permease; fatty acid transport): ddca [outside] = ddca [inside]
- VMH DDCAt: laurate [extracellular] => laurate [cytosol]
- VMH DDCAte: laurate [cytosol] => laurate [extracellular]
- VMH DDCAtex: laurate [extracellular] => laurate [periplasm]
- VMH DDCAtpp: laurate [periplasm] => laurate [cytosol]
- VMH HMR_9777: laurate [lysosome] => laurate [cytosol]
